Organism: Homo sapiens

Receptors in cell-cell communication lists:
- TSHR (Thyrotropin receptor): listed by CellChatDB v2, CellPhoneDB v5; TSH signalling; non-protein signaling; ligand-receptor; PMID 12045258

Ligand: GPHB5+GPHA2